MNXR202748: reaction in the MetaNetX namespace

Reaction: N-(1-deoxy-beta-D-fructopyranos-1-yl)-L-alanine + O2 = (2S)-2-[(E)-{[(2R,3S,4R,5R)-2,3,4,5-tetrahydroxyoxan-2-yl]methylidene}amino]propanoate + H(+) + H2O2
Mass and charge balanced.
Compounds:
- N-(1-deoxy-beta-D-fructopyranos-1-yl)-L-alanine (MNXM1409457; chebi:228141), C9H17NO7, charge 0, SMILES C[C@H]([NH2+]C[C@@]1(O)OC[C@@H](O)[C@@H](O)[C@@H]1O)C(=O)[O-]
- O2 (MNXM735438; chebi:15379), O2, charge 0, SMILES O=O
- (2S)-2-[(E)-{[(2R,3S,4R,5R)-2,3,4,5-tetrahydroxyoxan-2-yl]methylidene}amino]propanoate (MNXM1409462; chebi:228148), C9H14NO7, charge -1, SMILES C[C@H](/N=C/[C@@]1(O)OC[C@@H](O)[C@@H](O)[C@@H]1O)C(=O)[O-]
- H(+) (MNXM1; mnx:PROTON), H, charge 1, SMILES [H+]
- H2O2 (MNXM732620; chebi:16240), H2O2, charge 0, SMILES [H]OO[H]

The same reaction in each source database:
- Rhea 77823: N-(1-deoxy-beta-D-fructopyranos-1-yl)-L-alanine + O2 = (2S)-2-[(E)-{[(2R,3S,4R,5R)-2,3,4,5-tetrahydroxyoxan-2-yl]methylidene}amino]propanoate + H2O2 + H(+)
